Reaction: Gly-Met [side 1] = Gly-Met [side 2]
Mass and charge balanced. Transport between compartments.
Compounds:
- Gly-Met (MNXM1093061; biggM:gly_met)

The same reaction in each source database:
- BiGG: Gly-Met [model boundary] = Gly-Met [extracellular]

Names: Gly-met exchange

Source identifiers: BiGG EX_gly_met_e
MetaNetX MNXR156789
